Kinetic measurements of one enzymatic reaction
Gaeumannomyces graminis: linoleate 11-lipoxygenase (EC 1.13.11.45).
  forward direction; pH 7.3, 25 °C; kcat 34 s^-1
  forward direction; pH 7.3, 35 °C; kcat 126 s^-1
Gaeumannomyces graminis: linoleate 11-lipoxygenase (EC 1.13.11.45), Q8X150. Source: Manganese lipoxygenase. Purification and characterization (PMID 9582345).
  forward direction; cofactor Mn2+; pH 7, 25 °C; kcat 40 s^-1, Km(alpha-Linolenate) 2.4e-06 M, Vmax 0.0002933 mol s^-1 g^-1
Gaeumannomyces graminis var. avenae: linoleate 11-lipoxygenase (EC 1.13.11.45), Q8X151. Source: Expression of manganese lipoxygenase in Pichia pastoris and site-directed mutagenesis of putative metal ligands (PMID 15629124).
  forward direction; rate law Michaelis-Menten; recombinant; pH 9, 21 °C; Km(alpha-Linolenate) 7.1e-06 M, Vmax 0.0003 mol s^-1 g^-1
  forward direction; rate law Michaelis-Menten; recombinant; pH 9, 21 °C; Km(alpha-Linolenate) 6.4e-06 M, Vmax 0.0002 mol s^-1 g^-1

Reaction: O2 + alpha-Linolenate <-> (13R)-HPOTrE (SABIO-RK)